Compound: N-(Phenylmethyl)-N-methyl-2-pyridinamine
KEGG compound C15141

[Properties]
Formula: C13H14N2
Exact mass: 198.1157
Mol weight: 198.2637

[Cross-references]
PubChem: 17396138
ChEBI: 79659
NIKKAJI: J784.202C
